Organism: Homo sapiens
Modification: phosphorylation

Substrates and sites (the sources may list a subunit or partner of the modifying enzyme):
- ADARB1: Ser211 [PhosphoSite, SIGNOR; PMID 29694894]; Ser216 [PhosphoSite, SIGNOR; PMID 29694894]
- ADD1: Ser5 [BEL-Large-Corpus, KEA, phosphoELM; PMID 15611095, 16116087, 8810272, 9679146, 15212693]; Ser726 [BEL-Large-Corpus, KEA, PhosphoSite, SIGNOR; PMID 16116087, 17081983, 8810272, 9679146, 15212693]; Ser757 [HPRD, KEA, PhosphoNetworks, PhosphoSite, phosphoELM; PMID 16116087, 17081983, 8810272, 9679146]
- ADD2: Ser713 [BEL-Large-Corpus, HPRD, KEA, PhosphoNetworks, PhosphoSite, SIGNOR, phosphoELM; PMID 16116087, 8810272, 9679146, 15212693]
- AGER: Ser391 [PhosphoSite]
- AKT1: Thr34 [KEA; PMID 14560023]
- AKT2: Thr309 [SIGNOR; PMID 9512493]
- AKT3: Thr305 [HPRD, KEA, PhosphoSite, SIGNOR, phosphoELM; PMID 12162751, 9512493]; Ser472 [SIGNOR; PMID 12162751]
- AQP9: Ser11 [KEA, PhosphoSite, SIGNOR, phosphoELM; PMID 17346701, 21873454]; Ser222 [HPRD, KEA, PhosphoSite, phosphoELM; PMID 17081983, 17346701]
- ATP1A1: Ser16 [SIGNOR; PMID 12671055]
- BAX: Ser184 [PhosphoSite, SIGNOR; PMID 17525161]
- BLVRA: Ser149 [PhosphoSite]; Ser230 [PhosphoSite]
- CASP9: Ser144 [HPRD, KEA, PhosphoSite, SIGNOR, phosphoELM; PMID 16287866]
- CHAT: Ser440 [KEA, PhosphoSite; PMID 15381704]; Ser476 [KEA, PhosphoSite; PMID 15381704]; Ser558 [HPRD, KEA, PhosphoSite, SIGNOR; PMID 15381704]; Ser594 [HPRD, KEA, PhosphoSite, SIGNOR; PMID 15381704]
- CTNNB1: Ser45 [PhosphoSite, SIGNOR; PMID 25660024]; Ser552 [SIGNOR; PMID 25660024]; Ser675 [SIGNOR; PMID 25660024]
- EPHA2: Ser892 [PhosphoSite]
- GEM: Ser261 [HPRD, KEA, PhosphoSite, phosphoELM; PMID 14701738]
- GRM5: Ser840 [HPRD, KEA, SIGNOR; PMID 15894802]; Thr841 [SIGNOR; PMID 15894802]
- GSK3B: Ser9 [PhosphoSite, RLIMS-P, SIGNOR; PMID 14657655, 18353303]; Ser147 [PhosphoSite]
- GSTP1: Ser43 [SIGNOR; PMID 15604283]; Ser185 [SIGNOR; PMID 15604283]
- HABP4: Thr354 [HPRD, KEA, PhosphoSite, SIGNOR; PMID 14699138]; Thr375 [HPRD, KEA, PhosphoSite, SIGNOR; PMID 14699138]
- HMGB1: Ser39 [PhosphoSite]; Ser53 [PhosphoSite]; Ser181 [PhosphoSite]
- IKBKB: Ser177 [HPRD, KEA, PhosphoSite, SIGNOR, phosphoELM; PMID 10022904, 10195894, 10779355, 11460167, 9689078]; Ser181 [HPRD, KEA, PhosphoSite, SIGNOR, phosphoELM; PMID 10022904, 10195894, 10779355, 11460167, 9689078]
- IRS1: Ser307 [PhosphoNetworks, SIGNOR; PMID 15069075]; Ser323 [BEL-Large-Corpus, KEA, PhosphoNetworks, PhosphoSite, SIGNOR, phosphoELM; PMID 14583092, 15516986, 16129678, 15069075, 15212693]; Ser441 [PhosphoNetworks, PhosphoSite]; Ser1101 [SIGNOR; PMID 17360977]
- KLF10: Ser384 [PhosphoSite]; Thr445 [PhosphoSite]
- MAP1LC3B: Thr50 [PhosphoSite, SIGNOR; PMID 31857374]
- MAPT: Ser258 [PhosphoSite]; Ser293 [PhosphoSite]; Ser324 [PhosphoSite, SIGNOR; PMID 10090741]; Ser352 [PhosphoSite]; Ser593 [HPRD, PhosphoSite, phosphoELM]; Ser628 [HPRD, PhosphoSite]; Ser659 [HPRD, PhosphoSite]; Ser687 [HPRD, PhosphoSite, phosphoELM]
- MARK2: Thr596 [HPRD, KEA, PhosphoSite, SIGNOR, phosphoELM; PMID 15324659, 15084291]
- MARK3: Thr564 [PhosphoSite, SIGNOR; PMID 15084291]
- MET: Ser985 [KEA; PMID 15075332]
- MYH10: Ser1935 [PhosphoSite]; Ser1937 [PhosphoSite, SIGNOR; PMID 16611744]; Ser1956 [PhosphoSite]; Ser1968 [HPRD, PhosphoSite, phosphoELM]
- NCF1: Ser303 [KEA, Reactome, SIGNOR; PMID 11145703, 12056906, 8089108, 8626435, 94375440]; Ser304 [KEA, PhosphoSite, Reactome, SIGNOR, phosphoELM; PMID 11145703, 12056906, 12734380, 8089108, 8626435, 94375440]; Ser315 [KEA, SIGNOR; PMID 11145703, 12056906, 8626435, 96198102]; Ser320 [Reactome, SIGNOR; PMID 12056906]; Ser328 [Reactome, SIGNOR; PMID 12056906]; Ser359 [SIGNOR; PMID 12056906]; Ser370 [SIGNOR; PMID 12056906]; Ser379 [SIGNOR; PMID 12056906]
- NCOA3: Ser1033 [PhosphoSite]; Ser1042 [PhosphoSite]; Ser1048 [PhosphoSite]; Thr1059 [PhosphoSite]; Ser1062 [PhosphoSite]; Thr1064 [PhosphoSite]; Thr1067 [PhosphoSite]; Thr1114 [PhosphoSite]
- NFE2L2: Ser40 [PhosphoSite]
- NOS3: Thr495 [SIGNOR; PMID 24379783]
- NOTCH1: Ser1791 [PhosphoSite]
- NR0B2: Thr55 [PhosphoSite]
- NR1H4: Thr442 [PhosphoSite]
- NREP: Ser59 [PhosphoSite, SIGNOR; PMID 16229809]; Ser103 [PhosphoSite]
- NUMB: Ser7 [HPRD, KEA, PhosphoSite; PMID 17203073]; Ser265 [PhosphoSite]; Ser284 [PhosphoSite]; Ser295 [HPRD, KEA, PhosphoSite, phosphoELM; PMID 17203073, 18767875]
- OCLN: Thr403 [PhosphoSite]; Thr404 [PhosphoSite]; Thr424 [PhosphoSite]; Thr438 [PhosphoSite]
- PARD3: Ser827 [SIGNOR; PMID 12390250]
- PARD6A: Ser345 [PhosphoSite]
- PEBP1: Ser153 [HPRD, KEA, NCI-PID, PhosphoSite, phosphoELM; PMID 12551925, 14654844, 20068231, 20166139, 10891480]
- PHGDH: Ser55 [PhosphoSite]; Thr57 [PhosphoSite]; Thr78 [PhosphoSite]
- PIAS4: Ser18 [PhosphoSite, SIGNOR; PMID 27162139]
- PLA2G4A: Thr376 [PhosphoSite, SIGNOR; PMID 32559461]
- PPP1R14A: Thr38 [HPRD, KEA, PhosphoSite, SIGNOR, phosphoELM; PMID 15003508, 11287002, 12030846, 12563012, 12604330, 15184667, 15665049, 32471307]
- PRKCA: Ser657 [HPRD, KEA, PhosphoSite, Reactome, phosphoELM; PMID 10339425, 12162751, 18691976, 20068231, 8856079]
- PRKCD: Ser664 [HPRD, KEA, PhosphoSite, Reactome, phosphoELM; PMID 11381116, 15302935, 18452278, 18669648, 18691976, 20058876, 20068231, 12162751]
- [this protein]: Thr377 [HPRD, KEA; PMID 18669648, 9748166]; Thr560 [BEL-Large-Corpus, HPRD, KEA, PhosphoSite, RLIMS-P, Reactome, SIGNOR, phosphoELM; PMID 18669648, 9748166, 11141077, 15665819, 7744003]
- PSEN1: Ser346 [HPRD, KEA, PhosphoSite, SIGNOR, phosphoELM; PMID 14576165]
- PTEN: Ser380 [HPRD, PhosphoSite, RLIMS-P, phosphoELM; PMID 18321849]; Thr382 [HPRD, PhosphoSite, phosphoELM]; Thr383 [HPRD, PhosphoSite, phosphoELM]
- PTPN7: Ser246 [SIGNOR; PMID 16479000]
- RELA: Ser311 [HPRD, KEA, PhosphoSite, SIGNOR, phosphoELM; PMID 12881425, 15210811, 17183360]
- RND3: Ser210 [PhosphoSite]
- RPS6KB2: Ser473 [KEA, PhosphoSite, phosphoELM; PMID 12529391]
- SMARCD3: Ser247 [PhosphoSite]
- SNAI1: Ser249 [PhosphoSite, SIGNOR; PMID 30804505]
- SP1: Ser641 [PhosphoSite, SIGNOR; PMID 16943418, 19464346]; Thr668 [BEL-Large-Corpus, PhosphoSite, SIGNOR, Sparser; PMID 18258854, 23148884]; Ser670 [BEL-Large-Corpus, PhosphoSite, SIGNOR, Sparser; PMID 18258854, 23148884]; Thr681 [BEL-Large-Corpus, PhosphoSite, SIGNOR, Sparser; PMID 18258854, 23148884]; Ser702 [PhosphoSite]
- STK11: Ser307 [PhosphoSite, RLIMS-P, SIGNOR, Sparser; PMID 19414597, 30360525]; Ser399 [PhosphoSite]; Ser428 [HPRD, KEA, PhosphoSite, RLIMS-P, SIGNOR, Sparser, phosphoELM; PMID 11853558, 16407220, 18250273, 18321849]
- STOML2: Ser17 [PhosphoSite]
- TRAF2: Ser55 [PhosphoSite, SIGNOR; PMID 19336568]
- VIM: Ser34 [PhosphoSite, SIGNOR; PMID 33525953]; Ser39 [PhosphoSite]; Ser56 [PhosphoSite]
- WWC1: Ser975 [HPRD, KEA, PhosphoSite, SIGNOR; PMID 15081397]; Ser978 [HPRD, KEA, PhosphoSite, SIGNOR; PMID 15081397]
- YAP1: Ser109 [PhosphoSite, SIGNOR; PMID 25660024]; Thr110 [PhosphoSite, SIGNOR; PMID 25660024]
- YWHAB: Ser132 [HPRD, KEA, PhosphoSite, phosphoELM; PMID 10620507]; Thr143 [HPRD, KEA, SIGNOR; PMID 10620507]

Enzyme: PRKCZ
Protein name: Protein kinase C zeta type